SOD1 dimer localizations
Organism: Saccharomyces cerevisiae S288C
Type: Gene Ontology causal activity model
Gene products: CPX-2896

Activities:
1. activity of CPX-2896 [direct assay: PMID 18977757]
   occurs in: nucleus [PMID 18977757]

2. activity of CPX-2896 [direct assay: PMID 16823961]
   occurs in: mitochondrion [PMID 16823961]

3. activity of CPX-2896 [direct assay: PMID 11500508]
   occurs in: cytosol [PMID 11500508]